Pathway: glycerophospholipid metabolism
Organism: Tropheryma whipplei (strain Twist) (Whipple's bacillus)

Class: Membrane lipid metabolism

Member: Glycerol-3-phosphate dehydrogenase [NAD(P)+], gene gpsA (TWT_506), UniProt Q83G27, EC 1.1.1.94
  dihydroxyacetone phosphate + NADH + H(+) => sn-glycerol 3-phosphate + NAD(+) [RHEA:11092]
  dihydroxyacetone phosphate + NADPH + H(+) => sn-glycerol 3-phosphate + NADP(+) [RHEA:11096]
  Location: Cytoplasm
  Function: Catalyzes the reduction of the glycolytic intermediate dihydroxyacetone phosphate (DHAP) to sn-glycerol 3-phosphate (G3P), the key precursor for phospholipid synthesis.
  Evidence for the pathway: by sequence model
